Organism: Homo sapiens
Source: TRRUST v2
Content: regulatory links found by sentence-based text mining and checked by hand

Targets, direction not stated (1):
- ASPM (assembly factor for spindle microtubules): PMID 16809635

Transcription factor: FOXJ1 (forkhead box J1)
